# SNARE complex (Cplx1, Snap25, Stx1a, Stx3, Vamp2)
Organism: Rattus norvegicus
Source: CORUM 5.0

Subunits:
1. Cplx1
2. Snap25
3. Stx1a
4. Stx3
5. Vamp2